EC 3.1.6.19: (R)-specific secondary-alkylsulfatase (BRENDA)
Reaction: an (R)-secondary-alkyl sulfate + H2O = an (S)-secondary-alcohol + sulfate
Class: Hydrolases > Acting on ester bonds > Sulfuric-ester hydrolases
Synonyms: (R)-specific sec-alkylsulfatase, S3 secondary alkylsulphohydrolase, sec-alkylsulfatase, sulfatase RS2
BRENDA pathways: non-pathway related

Protein in Pseudomonas sp. DSM 6611: pisa1 (F8KAY7) [Knaus 2012]
Substrates and products in Pseudomonas sp. DSM 6611: (2R)-octan-2-yl hydrogen sulfate + H2O -> (S)-2-octanol + sulfate [Knaus 2012]; octyl sulfate + H2O -> 1-octanol + sulfate [Knaus 2012]
Metals and ions in Pseudomonas sp. DSM 6611: Zn2+ (Pisa1 has a conserved binuclear zinc center) [Knaus 2012]
KM in Pseudomonas sp. DSM 6611: 0.099 mM for (2R)-octan-2-yl hydrogen sulfate (mutant S233Y, pH not specified in the publication, temperature not specified in the publication) [Knaus 2012]; 0.115 mM for (2R)-octan-2-yl hydrogen sulfate (mutant S233F/F250S, pH not specified in the publication, temperature not specified in the publication) [Knaus 2012]; 0.151 mM for (2R)-octan-2-yl hydrogen sulfate (wild-type, pH not specified in the publication, temperature not specified in the publication) [Knaus 2012]; 0.24 mM for (2R)-octan-2-yl hydrogen sulfate (mutant H317A, pH not specified in the publication, temperature not specified in the publication) [Knaus 2012]; 1.5-2 mM for (2R)-octan-2-yl hydrogen sulfate (mutant S233Y/F250G, pH not specified in the publication, temperature not specified in the publication) [Knaus 2012]; 4.28 mM for (2R)-octan-2-yl hydrogen sulfate (mutant F250G, pH not specified in the publication, temperature not specified in the publication) [Knaus 2012]; 8.42 mM for (2R)-octan-2-yl hydrogen sulfate (mutant S233F/F250G, pH not specified in the publication, temperature not specified in the publication) [Knaus 2012]
kcat in Pseudomonas sp. DSM 6611: 0.003 s-1 for (2R)-octan-2-yl hydrogen sulfate (mutant H317A, pH not specified in the publication, temperature not specified in the publication) [Knaus 2012]; 0.018 s-1 for (2R)-octan-2-yl hydrogen sulfate (mutant Y417H, pH not specified in the publication, temperature not specified in the publication) [Knaus 2012]; 0.02 s-1 for (2R)-octan-2-yl hydrogen sulfate (mutant F250G, pH not specified in the publication, temperature not specified in the publication) [Knaus 2012]; 0.038 s-1 for (2R)-octan-2-yl hydrogen sulfate (mutant Y417F, pH not specified in the publication, temperature not specified in the publication) [Knaus 2012]; 0.38 s-1 for (2R)-octan-2-yl hydrogen sulfate (mutant S233F/F250G, pH not specified in the publication, temperature not specified in the publication) [Knaus 2012]; 1.13 s-1 for (2R)-octan-2-yl hydrogen sulfate (mutant S233F/F250S, pH not specified in the publication, temperature not specified in the publication) [Knaus 2012]; 1.4 s-1 for (2R)-octan-2-yl hydrogen sulfate (mutant S233Y/F250G, pH not specified in the publication, temperature not specified in the publication) [Knaus 2012]; 1.73 s-1 for (2R)-octan-2-yl hydrogen sulfate (mutant S233Y, pH not specified in the publication, temperature not specified in the publication) [Knaus 2012]; 4.37 s-1 for (2R)-octan-2-yl hydrogen sulfate (wild-type, pH not specified in the publication, temperature not specified in the publication) [Knaus 2012]
kcat/KM in Pseudomonas sp. DSM 6611: 0.005 mM-1 s-1 for (2R)-octan-2-yl hydrogen sulfate (mutant F250G, pH not specified in the publication, temperature not specified in the publication) [Knaus 2012]; 0.014 mM-1 s-1 for (2R)-octan-2-yl hydrogen sulfate (mutant H317A, pH not specified in the publication, temperature not specified in the publication) [Knaus 2012]; 0.046 mM-1 s-1 for (2R)-octan-2-yl hydrogen sulfate (mutant S233F/F250G, pH not specified in the publication, temperature not specified in the publication) [Knaus 2012]; 0.919 mM-1 s-1 for (2R)-octan-2-yl hydrogen sulfate (mutant S233Y/F250G, pH not specified in the publication, temperature not specified in the publication) [Knaus 2012]; 1.33 mM-1 s-1 for octyl sulfate (wild-type, pH not specified in the publication, temperature not specified in the publication) [Knaus 2012]; 9.85 mM-1 s-1 for (2R)-octan-2-yl hydrogen sulfate (mutant S233F/F250S, pH not specified in the publication, temperature not specified in the publication) [Knaus 2012]; 17.5 mM-1 s-1 for (2R)-octan-2-yl hydrogen sulfate (mutant S233Y, pH not specified in the publication, temperature not specified in the publication) [Knaus 2012]; 28.9 mM-1 s-1 for (2R)-octan-2-yl hydrogen sulfate (wild-type, pH not specified in the publication, temperature not specified in the publication) [Knaus 2012]
Function in Pseudomonas sp. DSM 6611: metabolism (Pisa1 shows a preference for secondary rather than primary alkyl sulfates, and enantioselectively hydrolyzes the (R)-enantiomer of rac-2-octyl sulfate, yielding (S)-2-octanol with inversion of absolute configuration as a result of C-O bond cleavage. An invariant histidine (His317) near the sulfate-binding site acts as general acid for crucial protonation of the sulfate leaving group) [Knaus 2012]
Variants in Pseudomonas sp. DSM 6611: F250G (190fold reduction in catalytic activity) [Knaus 2012]; H317A (1300fold decrease in kcat, whereas Km is only slightly increased) [Knaus 2012]; S233F/F250G (three-fold to four-fold times lower kcat value and a 10fold higer Km value, variant displays activity towardstowards (S)-2-octyl sulfate) [Knaus 2012]; S233F/F250S (about 30% of wild-type activity) [Knaus 2012]; S233Y (2.5fold reduction in catalytic activity) [Knaus 2012]; S233Y/F250G (three-fold to four-fold times lower kcat value) [Knaus 2012]; Y417D (inactive) [Knaus 2012]; Y417F (114fold decrease in kcat value) [Knaus 2012]; Y417H (238 fold decrease in kcat value) [Knaus 2012]
Crystal structure in Pseudomonas sp. DSM 6611: Pisa1 forms a dimer. Each protomer consists of three domains: the N-terminal, catalytic alphabetabetaalpha sandwich domain, an alpha-helical dimerization domain and an alpha,beta-mixed C-terminal domain. Comparison with the structure of alkyl sulfatase SdsA1 [Knaus 2012]
Cloning in Pseudomonas sp. DSM 6611: expression in Escherichia coli [Knaus 2012]
Names used in Pseudomonas sp. DSM 6611: Pisa1 [Knaus 2012]; sec-alkylsulfatase [Knaus 2012]

Protein in Pseudomonas sp.: studied in [Shaw 1980]
Substrates and products in Pseudomonas sp.: (3R)-pentan-3-yl sulfate + H2O -> pentan-3-ol + sulfate (low activity) [Shaw 1980]; (4R)-heptan-4-yl sulfate + H2O -> (4S)-heptan-4-ol + sulfate (the L-isomer is much more readily hydrolysed than the D-isomer. Enzymic hydrolysis of this group is accompanied by complete inversion of configuration at the asymmetric carbon atom) [Shaw 1980]; (5R)-nonan-5-yl sulfate + H2O -> nonan-5-ol + sulfate (the L-isomer is much more readily hydrolysed than the D-isomer. Enzymic hydrolysis of this group is accompanied by complete inversion of configuration at the asymmetric carbon atom) [Shaw 1980]
Inhibitors (-) in Pseudomonas sp.: decan-5-yl sulfate [Shaw 1980]; K+ [Shaw 1980]; octan-5-yl sulfate [Shaw 1980]
Ki in Pseudomonas sp.: 2.4 mM for decan-5-yl sulfate (pH 7.5, 30°C) [Shaw 1980]; 43 mM for octan-5-yl sulfate (pH 7.5, 30°C) [Shaw 1980]
KM in Pseudomonas sp.: 1.5 mM for (5R)-nonan-5-yl sulfate (pH 7.5, 30°C) [Shaw 1980]; 15 mM for (4R)-heptan-4-yl sulfate (pH 7.5, 30°C) [Shaw 1980]; 40 mM for (3R)-pentan-3-yl sulfate (pH 7.5, 30°C) [Shaw 1980]
Specific activity in Pseudomonas sp.: 124.3 µmol/min/mg (pH 7.5, 30°C) [Shaw 1980]
Molecular weight in Pseudomonas sp.: 40000 Da (gel filtration) [Shaw 1980]; 46000 Da (polyacrylamide gel under non-denaturing conditions) [Shaw 1980]
pH optimum in Pseudomonas sp.: 7.5 (assay at) [Shaw 1980]; 8.2 (hydrolysis of heptan-4-yl sulfate and nonan-5-yl sulfate) [Shaw 1980]
pH range in Pseudomonas sp.: 5-9.2 (5.0: about of 40% of maximal activity with nonan-5-yl sulfate, about 80% of maximal activity with heptan-4-yl sulfate. pH 9.2: about 55% of maximal activity with nonan-5-yl sulfate) [Shaw 1980]
Temperature optimum in Pseudomonas sp.: 30 °C (assay at) [Shaw 1980]
Names used in Pseudomonas sp.: S3 secondary alkylsulphohydrolase [Shaw 1980]

Protein in Rhodococcus ruber: studied in [Pogorevc 2002, Pogorevc 2003]
Substrates and products in Rhodococcus ruber: (R)-2-octyl sulfate + H2O -> (S)-2-octanol + sulfate [Pogorevc 2002]; (2R)-octan-2-yl sulfate + H2O -> (2S)-octan-2-ol + sulfate (enantioselectivity expressed by E-value is 21. The preferred substrates for the enzyme are linear sec-alkyl sulfate esters, particularly 2-, 3-, and 4-octyl sulfates. The enzymatic hydrolysis proceeds through inversion of the configuration at the stereogenic carbon atom) [Pogorevc 2003]; when rather symmetrical molecules, such as 3- or 4-octyl sulfate, are used, the chiral recognition process gets more difficult as the relative sizes of the two alkyl groups adjacent to the stereogenic sulfate ester group become more similar. [Pogorevc 2003]; rac-octan-3-yl sulfate + H2O -> (3S)-octan-3-ol + sulfate (enantioselectivity expressed by E-value is 4.3. The preferred substrates for the enzyme are linear sec-alkyl sulfate esters, particularly 2-, 3-, and 4-octyl sulfates. The enzymatic hydrolysis proceeds through inversion of the configuration at the stereogenic carbon atom) [Pogorevc 2003]; rac-octan-4-yl sulfate + H2O -> (4S)-octan-4-ol + sulfate (no enantioselectivity is observed, production of racemic 4-octanol. The preferred substrates for the enzyme are linear sec-alkyl sulfate esters, particularly 2-, 3-, and 4-octyl sulfates. The enzymatic hydrolysis proceeds through inversion of the configuration at the stereogenic carbon atom) [Pogorevc 2003]
Specific activity in Rhodococcus ruber: 6.9 µmol/min/mg (pH 7.5, 30°C) [Pogorevc 2003]
Subunits in Rhodococcus ruber: monomer (1 * 43000, SDS-PAGE) [Pogorevc 2003]
Molecular weight in Rhodococcus ruber: 43000 Da (1 * 43000, SDS-PAGE) [Pogorevc 2003]; 67000 Da (gel filtration) [Pogorevc 2003]
pH optimum in Rhodococcus ruber: 7.5-8 [Pogorevc 2003]
pH range in Rhodococcus ruber: 6.5-9 (pH 6.5: about 55% of maximal activity, pH 9.0: about 50% of maximal activity) [Pogorevc 2003]
Temperature optimum in Rhodococcus ruber: 30 °C [Pogorevc 2003]
Temperature range in Rhodococcus ruber: 20-30 °C (20°C: about 50% of maximal activity, 30°C: optimum, 35°C: about 25% of maximal activity, no activity at 40°C) [Pogorevc 2003]
pI in Rhodococcus ruber: 5.1 (isoelectric focusing) [Pogorevc 2003]
Application in Rhodococcus ruber: synthesis (stereoselctive organic synthesis, stereoselective and enantioselective biohydrolysis of sulfate esters of sec-alcohols) [Pogorevc 2003]
Names used in Rhodococcus ruber: sulfatase RS2 [Pogorevc 2003]

Protein in Sulfolobus acidocaldarius: studied in [Gadler 2006, Wallner 2005, Wallner 2004]
Substrates and products in Sulfolobus acidocaldarius: (2R)-1-(4-chlorophenyl)propan-2-yl sulfate + H2O -> (2S)-1-(4-chlorophenyl)propan-2-ol + sulfate (enantiomeric excess of the product: 16%) [Wallner 2005]; (2R)-1-(4-fluorophenyl)propan-2-yl sulfate + H2O -> (2S)-1-(4-chlorophenyl)propan-2-ol + sulfate (enantiomeric excess of the product: 16%) [Wallner 2005]; (2R)-nonan-2-yl sulfate + H2O -> (2S)-nonan-2-ol + sulfate (enantiomeric excess of the product: 65%) [Wallner 2005]; (2R)-octan-2-yl sulfate + H2O -> (2S)-octan-2-ol + sulfate (high enantioselectivity (E-value > 200), enantiomeric excess > 99) [Wallner 2005]; (2S)-1-phenylpropan-2-yl sulfate + H2O -> (2S)-1-phenylpropan-2-ol + sulfate (high enantioselectivity (E-value > 200), enantiomeric excess of the product: > 99%) [Wallner 2005]; rac-octan-3-yl sulfate + H2O -> (3S)-octan-3-ol + sulfate (enantiomeric excess of the product: 59%) [Wallner 2005]; rac-octan-4-yl sulfate + H2O -> (4S)-octan-4-ol + sulfate (enantiomeric excess of the product: 55%) [Wallner 2005]; (2R)-octan-2-yl sulfate + H2O -> (2S)-octan-2-ol + sulfate (hydrolysis of (R)-enantiomers from the racemate provided the corresponding (S)-configured sec-alcohols. Excellent enantioselectivity is observed for octan-2-yl sulfate. When the sulfate ester moiety is gradually moved toward the center of the molecule (octan-3-yl sulfate and octan-4-yl sulfate), the enantioselectivities decreases, which is due to the fact that the alkyl groups flanking the sulfate ester group became similar in size, thus making the chiral recognition process more difficult) [Wallner 2004]; (2S)-1-phenylpropan-2-yl sulfate + H2O -> (2S)-1-phenylpropan-2-ol + sulfate [Wallner 2004]; rac-octan-3-yl sulfate + H2O -> (3S)-octan-3-ol + sulfate (hydrolysis of (R)-enantiomers from the racemate provided the corresponding (S)-configured sec-alcohols. Excellent enantioselectivity is observed for octan-2-yl sulfate. When the sulfate ester moiety is gradually moved toward the center of the molecule (octan-3-yl sulfate and octan-4-yl sulfate), the enantioselectivities decreases, which is due to the fact that the alkyl groups flanking the sulfate ester group became similar in size, thus making the chiral recognition process more difficult) [Wallner 2004]; rac-octan-4-yl sulfate + H2O -> (4S)-octan-4-ol + sulfate (hydrolysis of (R)-enantiomers from the racemate provides the corresponding (S)-configured sec-alcohols. Excellent enantioselectivity is observed for octan-2-yl sulfate. When the sulfate ester moiety is gradually moved toward the center of the molecule (octan-3-yl- and octan-4-yl sulfate), the enantioselectivities decreases, which is due to the fact that the alkyl groups flanking the sulfate ester group became similar in size, thus making the chiral recognition process more difficult) [Wallner 2004]
pH optimum in Sulfolobus acidocaldarius: 2-3 (assay at) [Wallner 2005, Wallner 2004]
Temperature optimum in Sulfolobus acidocaldarius: 22 °C (assay at) [Wallner 2004]
Application in Sulfolobus acidocaldarius: synthesis (stereoselective organic synthesis, enantioselective hydrolysis of rac-secondary-alkyl sulphate esters) [Gadler 2006]
Names used in Sulfolobus acidocaldarius: (R)-specific sec-alkylsulfatase [Wallner 2004]; sec-alkylsulfatase [Wallner 2004]

Protein in Sulfolobus acidocaldarius DSM 639: studied in [Gadler 2006, Wallner 2005, Wallner 2004]
Substrates and products in Sulfolobus acidocaldarius DSM 639: (2R)-1-(4-chlorophenyl)propan-2-yl sulfate + H2O -> (2S)-1-(4-chlorophenyl)propan-2-ol + sulfate (enantiomeric excess of the product: 16%) [Wallner 2005]; (2R)-1-(4-fluorophenyl)propan-2-yl sulfate + H2O -> (2S)-1-(4-chlorophenyl)propan-2-ol + sulfate (enantiomeric excess of the product: 16%) [Wallner 2005]; (2R)-nonan-2-yl sulfate + H2O -> (2S)-nonan-2-ol + sulfate (enantiomeric excess of the product: 65%) [Wallner 2005]; (2R)-octan-2-yl sulfate + H2O -> (2S)-octan-2-ol + sulfate (high enantioselectivity (E-value > 200), enantiomeric excess > 99) [Wallner 2005]; (2S)-1-phenylpropan-2-yl sulfate + H2O -> (2S)-1-phenylpropan-2-ol + sulfate (high enantioselectivity (E-value > 200), enantiomeric excess of the product: > 99%) [Wallner 2005]; (2R)-octan-2-yl sulfate + H2O -> (2S)-octan-2-ol + sulfate (hydrolysis of (R)-enantiomers from the racemate provided the corresponding (S)-configured sec-alcohols. Excellent enantioselectivity is observed for octan-2-yl sulfate. When the sulfate ester moiety is gradually moved toward the center of the molecule (octan-3-yl sulfate and octan-4-yl sulfate), the enantioselectivities decreases, which is due to the fact that the alkyl groups flanking the sulfate ester group became similar in size, thus making the chiral recognition process more difficult) [Wallner 2004]; (2S)-1-phenylpropan-2-yl sulfate + H2O -> (2S)-1-phenylpropan-2-ol + sulfate [Wallner 2004]; rac-octan-3-yl sulfate + H2O -> (3S)-octan-3-ol + sulfate (hydrolysis of (R)-enantiomers from the racemate provided the corresponding (S)-configured sec-alcohols. Excellent enantioselectivity is observed for octan-2-yl sulfate. When the sulfate ester moiety is gradually moved toward the center of the molecule (octan-3-yl sulfate and octan-4-yl sulfate), the enantioselectivities decreases, which is due to the fact that the alkyl groups flanking the sulfate ester group became similar in size, thus making the chiral recognition process more difficult) [Wallner 2004]; rac-octan-4-yl sulfate + H2O -> (4S)-octan-4-ol + sulfate (hydrolysis of (R)-enantiomers from the racemate provides the corresponding (S)-configured sec-alcohols. Excellent enantioselectivity is observed for octan-2-yl sulfate. When the sulfate ester moiety is gradually moved toward the center of the molecule (octan-3-yl- and octan-4-yl sulfate), the enantioselectivities decreases, which is due to the fact that the alkyl groups flanking the sulfate ester group became similar in size, thus making the chiral recognition process more difficult) [Wallner 2004]

Protein in Rhodococcus ruber DSM 44541: studied in [Pogorevc 2002, Pogorevc 2003]
Substrates and products in Rhodococcus ruber DSM 44541: (R)-2-octyl sulfate + H2O -> (S)-2-octanol + sulfate [Pogorevc 2002]; (2R)-octan-2-yl sulfate + H2O -> (2S)-octan-2-ol + sulfate (enantioselectivity expressed by E-value is 21. The preferred substrates for the enzyme are linear sec-alkyl sulfate esters, particularly 2-, 3-, and 4-octyl sulfates. The enzymatic hydrolysis proceeds through inversion of the configuration at the stereogenic carbon atom) [Pogorevc 2003]; when rather symmetrical molecules, such as 3- or 4-octyl sulfate, are used, the chiral recognition process gets more difficult as the relative sizes of the two alkyl groups adjacent to the stereogenic sulfate ester group become more similar. [Pogorevc 2003]; rac-octan-3-yl sulfate + H2O -> (3S)-octan-3-ol + sulfate (enantioselectivity expressed by E-value is 4.3. The preferred substrates for the enzyme are linear sec-alkyl sulfate esters, particularly 2-, 3-, and 4-octyl sulfates. The enzymatic hydrolysis proceeds through inversion of the configuration at the stereogenic carbon atom) [Pogorevc 2003]; rac-octan-4-yl sulfate + H2O -> (4S)-octan-4-ol + sulfate (no enantioselectivity is observed, production of racemic 4-octanol. The preferred substrates for the enzyme are linear sec-alkyl sulfate esters, particularly 2-, 3-, and 4-octyl sulfates. The enzymatic hydrolysis proceeds through inversion of the configuration at the stereogenic carbon atom) [Pogorevc 2003]

Protein in Pseudomonas sp. C12B: studied in [Shaw 1980]
Substrates and products in Pseudomonas sp. C12B: (3R)-pentan-3-yl sulfate + H2O -> pentan-3-ol + sulfate (low activity) [Shaw 1980]; (4R)-heptan-4-yl sulfate + H2O -> (4S)-heptan-4-ol + sulfate (the L-isomer is much more readily hydrolysed than the D-isomer. Enzymic hydrolysis of this group is accompanied by complete inversion of configuration at the asymmetric carbon atom) [Shaw 1980]; (5R)-nonan-5-yl sulfate + H2O -> nonan-5-ol + sulfate (the L-isomer is much more readily hydrolysed than the D-isomer. Enzymic hydrolysis of this group is accompanied by complete inversion of configuration at the asymmetric carbon atom) [Shaw 1980]

Protein in Saccharolobus shibatae / Saccharolobus solfataricus: studied in [Wallner 2005]
Substrates and products in Saccharolobus shibatae / Saccharolobus solfataricus: (2R)-octan-2-yl sulfate + H2O -> (2S)-octan-2-ol + sulfate [Wallner 2005]; (2S)-1-phenylpropan-2-yl sulfate + H2O -> (2S)-1-phenylpropan-2-ol + sulfate [Wallner 2005]
pH optimum in Saccharolobus shibatae / Saccharolobus solfataricus: 2-3 (assay at) [Wallner 2005]

Protein in Saccharolobus shibatae DSM 5389 / Saccharolobus solfataricus DSM 1617: studied in [Wallner 2005]
Substrates and products in Saccharolobus shibatae DSM 5389 / Saccharolobus solfataricus DSM 1617: (2R)-octan-2-yl sulfate + H2O -> (2S)-octan-2-ol + sulfate [Wallner 2005]; (2S)-1-phenylpropan-2-yl sulfate + H2O -> (2S)-1-phenylpropan-2-ol + sulfate [Wallner 2005]

References:
[Pogorevc 2002] Pogorevc, M.; Kroutil, W.; Wallner, S.R.; Faber, K. Enantioselective stereoinversion in the kinetic resolution of rac-sec-alkyl sulfate esters by hydrolysis with an alkylsulfatase from Rhodococcus ruber DSM 44541 furnishes homochiral products (2002), Angew. Chem. Int. Ed. Engl., 41, 4052-4954.
[Pogorevc 2003] Pogorevc, M.; Faber, K. Purification and characterization of an inverting stereo- and enantioselective sec-alkylsulfatase from the gram-positive bacterium Rhodococcus ruber DSM 44541 (2003), Appl. Environ. Microbiol., 69, 2810-2815.
[Shaw 1980] Shaw, D.J.; Dodgson, K.S.; White, G.F. Substrate specificity and other properties of the inducible S3 secondary alkylsulphohydrolase purified from the detergent-degrading bacterium Pseudomonas C12B (1980), Biochem. J., 187, 181-190.
[Gadler 2006] Gadler, P.; Glueck, S.M.; Kroutil, W.; Nestl, B.M.;, Larissegger-Schnell, B.; Ueberbacher, B.T.; Wallner, S.R.; Faber, K. Biocatalytic approaches for the quantitative production of single stereoisomers from racemates (2006), Biochem. Soc. Trans., 34, 296-300.
[Wallner 2005] Wallner, S.R.; Nestl, B.M.; Faber, K. Highly enantioselective stereo-inverting sec-alkylsulfatase activity of hyperthermophilic Archaea (2005), Org. Biomol. Chem., 3, 2652-2656.
[Wallner 2004] Wallner, S.R.; Nestl, B.M.; Faber, K. Highly enantioselective sec-alkyl sulfatase activity of Sulfolobus acidocaldarius DSM 639 (2004), Org. Lett., 6, 5009-5010.
[Knaus 2012] Knaus, T.; Schober, M.; Kepplinger, B.; Faccinelli, M.; Pitzer, J.; Faber, K.; Macheroux, P.; Wagner, U. Structure and mechanism of an inverting alkylsulfatase from Pseudomonas sp. DSM6611 specific for secondary alkyl sulfates (2012), FEBS J., 279, 4374-4384 .